Reaction: PMF (MNXM01) [side 1] + phosphate (MNXM9) [side 1] + H2O (WATER) [side 2] = PMF (MNXM01) [side 2] + phosphate (MNXM9) [side 2] + H2O (WATER) [side 1]
Mass and charge balanced. Transport between compartments.
Compounds:
- PMF (MNXM01; mnx:PMF), H, charge 1, SMILES [H+]
- phosphate (MNXM9; chebi:43474), HO4P, charge -2, SMILES [H]OP(=O)([O-])[O-]
- H2O (WATER; mnx:WATER), H2O, charge 0, SMILES [H]O[H]

The same reaction in each source database:
- BiGG: Hydroxide ion HO [cytosol] + Phosphate [mitochondrion] = Phosphate [cytosol] + Hydroxide ion HO [mitochondrion]
- ModelSEED: Phosphate [inside] + hydroxide ion [outside] = Phosphate [outside] + hydroxide ion [inside]

Names: Phosphate transport via hydroxide ion symport mitochondrial; phosphate transport via hydroxide ion symport, mitochondrial; PIt5m; phosphate transport via hydroxide ion symport

Source identifiers: BiGG PIt5m, ModelSEED rxn09722
MetaNetX MNXR146073
